thiazole synthase
KEGG ortholog K03149
Symbol: thiG
EC: 2.8.1.10

Reactions catalysed:
  1-Deoxy-D-xylulose 5-phosphate + Iminoglycine + Thiocarboxy-[sulfur-carrier protein] <=> 2-[(2R,5Z)-2-Carboxy-4-methylthiazol-5(2H)-ylidene]ethyl phosphate + Sulfur-carrier protein + 2 H2O (R10247)
  C15815 + L-Tyrosine + Iminoglycine <=> 4-Methyl-5-(2-phosphoethyl)-thiazole (R07465)

Pathways:
  Thiamine metabolism (map00730)
  Metabolic pathways (map01100)
  Biosynthesis of cofactors (map01240)

Modules:
  Thiamine biosynthesis, prokaryotes, AIR (+ DXP/tyrosine) => TMP/TPP (M00127)
  Thiamine biosynthesis, prokaryotes, AIR (+ DXP/glycine) => TMP/TPP (M00895)

Functional classification:
  Enzymes > 2. Transferases > 2.8  Transferring sulfur-containing groups > 2.8.1  Sulfurtransferases > 2.8.1.10  thiazole synthase

Genes in model organisms:
  Escherichia coli K-12 MG1655: thiG
  Bacillus subtilis subsp. subtilis 168: thiG
  Mycobacterium tuberculosis H37Rv: thiG
  Pseudomonas aeruginosa PAO1: thiG
  Synechocystis sp. PCC 6803: thiG

Cross-references:
  COG: COG2022
  GO: 1990107

References:
  Leonardi R et al. Thiamine biosynthesis in Escherichia coli: isolation and initial characterisation of the ThiGH complex. FEBS Lett 539:95-9 (2003) doi:10.1016/S0014-5793(03)00204-7
